Induced Torpor as a Countermeasure for Low Dose Radiation Exposure in a Zebrafish Model
Induced Torpor as a Countermeasure for Low Dose Radiation Exposure in a Zebrafish Model. Thomas Cahill, et al. Cells. 2021 Apr;10(4):906. PMC8071006, F6

Topological diagram of the protein digestion and absorption pathway showing the upregulation (28.5-Rad vs 28.5-Ctrl) of peptidases and amino acid transporters on the brush border membrane in response to low dose radiation exposure RED: upregulated, BLUE: downregulated.

Candidate Homo sapiens genes, from OCR of the figure and alias matching: SAAL1, CTRL, LAT2
